Pathway: ADP-L-glycero-beta-D-manno-heptose biosynthesis
Organism: Geotalea uraniireducens (strain Rf4) (Geobacter uraniireducens)

Class: Nucleotide-sugar biosynthesis

Sub-pathway: ADP-L-glycero-beta-D-manno-heptose from D-glycero-beta-D-manno-heptose 7-phosphate
Step 1 of 4: Bifunctional protein HldE, gene hldE (Gura_3211), UniProt A5G6F4, EC 2.7.1.167, 2.7.7.70
  D-glycero-beta-D-manno-heptose 7-phosphate + ATP = D-glycero-beta-D-manno-heptose 1,7-bisphosphate + ADP + H(+) [RHEA:27473]
  D-glycero-beta-D-manno-heptose 1-phosphate + ATP + H(+) = ADP-D-glycero-beta-D-manno-heptose + diphosphate [RHEA:27465]
  Function: Catalyzes the phosphorylation of D-glycero-D-manno-heptose 7-phosphate at the C-1 position to selectively form D-glycero-beta-D-manno-heptose-1,7-bisphosphate.
  Function: Catalyzes the ADP transfer from ATP to D-glycero-beta-D-manno-heptose 1-phosphate, yielding ADP-D-glycero-beta-D-manno-heptose.
  Evidence for the pathway: by sequence model
Step 3 of 4: Bifunctional protein HldE, gene hldE (Gura_3211), UniProt A5G6F4, EC 2.7.1.167, 2.7.7.70
  D-glycero-beta-D-manno-heptose 7-phosphate + ATP = D-glycero-beta-D-manno-heptose 1,7-bisphosphate + ADP + H(+) [RHEA:27473]
  D-glycero-beta-D-manno-heptose 1-phosphate + ATP + H(+) = ADP-D-glycero-beta-D-manno-heptose + diphosphate [RHEA:27465]
  Evidence for the pathway: by sequence model
